MNXR156962: Exchange of 2-Linoleoylglycerophosphocholine

Reaction: 2-Linoleoylglycerophosphocholine [side 1] = 2-Linoleoylglycerophosphocholine [side 2]
Mass and charge balanced. Transport between compartments.

The same reaction in each source database:
- BiGG EX_pchol2linl_hs_e (Exchange of 2-Linoleoylglycerophosphocholine): 2-Linoleoylglycerophosphocholine [model boundary] = 2-Linoleoylglycerophosphocholine [extracellular]
- BiGG PCHOL2LINL_HSt1e (Transport of 2-Linoleoylglycerophosphocholine, Vescicular): 2-Linoleoylglycerophosphocholine [cytosol] = 2-Linoleoylglycerophosphocholine [extracellular]
